Relations of Homo sapiens MRGPRG in Comparative Toxicogenomics Database, through Pathway Commons

MRGPRG is affected by aflatoxin B1 [PMID 30157460]; benzo[a]pyrene [PMID 27901495]; bisphenol A [PMID 31601247]; fulvestrant [PMID 31601247]; propanal [PMID 26079696]; valproic acid [PMID 29154799].